Pathway figure: Evolution of erlotinib resistance in CD166+ OSCs
Paper: The TGFβ-miR-499a-SHKBP1 pathway induces resistance to EGFR inhibitors in osteosarcoma cancer stem cell-like cells. Tian Wang, et al. J Exp Clin Cancer Res. 2019;38:226. PMC6540516, F8
Candidate Homo sapiens genes, from OCR of the figure and alias matching: EGFR, TWIST1, ZEB1
Candidate Mus musculus genes, from OCR of the figure and alias matching: Egfr, Twist1, Zeb1
